Pathway figure: Prolyl isomerization
Paper: Prolyl isomerization. Alessandro A Sartori, et al. Cell Cycle. 2013 Sep 1;12(17):2717-2718. PMC3899182, Figure 1
Text mining of the figure suggests these Homo sapiens genes: CDKL4, CDKL3, CDK19, CDK20, CDK8, CDK9, CDK10, CDK4, MAPK10, CDK16, CDK11A, MAPK9, CDK3, CDK5, BRCA1, CDK6, CDK7, CDKL5, MAPK8, MAPK11, CDK2, CDK18, TP53BP1, PIN1, CDK14, CDK15, CDKL2, CDK1, MAPK13, CDK17, MAPK1, MAPK14, CDK12, CDKL1, MAPK12, RBBP8, MAPK3, CDK11B, CDK13

Caption: Model of Pin1-mediated restriction of DNA-end resection. During S/G2 phase of the cell cycle, CtIP is phosphorylated at residue T315 by CDK2 and/or CDK1. This priming phosphorylation event is necessary for Pin1 binding to CtIP. Upon DSB formation, CtIP is further phosphorylated at residue S276 by an as-yet-unknown proline-directed kinase (e.g., MAPKs) and subsequently isomerized by Pin1. This conformational change promotes CtIP polyubiquitination, leading to its proteasomal degradation. In this way, Pin1 counteracts DNA-end resection and hence HR, thereby facilitating NHEJ. Our proteomics screen revealed that 53BP1 and BRCA1 could be additional Pin1 substrates. Due to their opposite roles in the regulation of DSB repair pathway choice, it will be interesting to determine whether Pin1-mediated isomerization may positively (53BP1) or negatively (BRCA1) modulate their functions in NHEJ and HR, respectively.
